Curated chemical-gene interactions, Comparative Toxicogenomics Database
Organism: Rattus norvegicus

Effects on cell and tissue processes:
- [Amiodarone co-treated with the compound] affects cholesterol metabolic process, in Plasma (PMID 27197836)
- [[Amiodarone co-treated with the compound] affects cholesterol metabolic process] which results in increased abundance of Cholesterol, in Plasma (PMID 27197836)
- [[Amiodarone co-treated with the compound] affects cholesterol metabolic process] which results in increased abundance of Cholesterol, HDL, in Plasma (PMID 27197836)
- [[Amiodarone co-treated with the compound] affects cholesterol metabolic process] which results in increased abundance of Cholesterol, LDL, in Plasma (PMID 27197836)
- [Dronedarone co-treated with the compound] affects cholesterol metabolic process, in Plasma (PMID 27197836)
- [[Dronedarone co-treated with the compound] affects cholesterol metabolic process] which results in decreased abundance of Cholesterol, LDL, in Plasma (PMID 27197836)
- [[Dronedarone co-treated with the compound] affects cholesterol metabolic process] which results in increased abundance of Cholesterol, in Plasma (PMID 27197836)
- [Amiodarone co-treated with the compound] affects thyroid hormone metabolic process, in Plasma (PMID 27197836)
- [[Amiodarone co-treated with the compound] affects thyroid hormone metabolic process] which results in decreased abundance of Thyroxine, in Plasma (PMID 27197836)
- [[Amiodarone co-treated with the compound] affects thyroid hormone metabolic process] which results in decreased abundance of Triiodothyronine, in Plasma (PMID 27197836)
- [Dronedarone co-treated with the compound] affects thyroid hormone metabolic process, in Plasma (PMID 27197836)
- [[Dronedarone co-treated with the compound] affects thyroid hormone metabolic process] which results in decreased abundance of Thyroxine, in Plasma (PMID 27197836)
- [[Dronedarone co-treated with the compound] affects thyroid hormone metabolic process] which results in decreased abundance of Triiodothyronine, in Plasma (PMID 27197836)

Compound: polyene phosphatidylcholine (MeSH C029449)
